UDP-D-apiose biosynthesis (from UDP-D-glucuronate)

Organism: Arabidopsis thaliana
Source: AraCyc PMN 17

Identifier: PWY-5113
Pathway class: UDP-sugar Biosynthesis
Part of: UDP-sugars interconversion
Linked pathways: UDP-α-D-glucuronate -> UDP-α-D-xylose biosynthesis
References: PMID 12969423, 8798473

Summary:
Supporting evidence for this pathway in Arabidopsis thaliana col: This pathway is on the list of Ubiquitous Plant Pathways (UPP) that was generated for the COMET project, which includes pathways that are thought to be present in all or most land plants. All UPP pathways are automatically imported into databases regardless of Pathologic predictions. Summary from MetaCyc: General Background D-apiose is the only plant cell wall monosaccharide with a branched carbon skeleton. In higher plants it is mainly found as a component of the rhamnogalacturonan II (RGII) pectin fraction of the primary cell walls. In this pectic polysaccharide D-apiose acts as an attachment point for two complex side chains [PMID 8798473]. The linkage occurs through the formation of a cyclic diester between the hydroxyl groups of the furanose ring of D-apiose and borate. The two remaining hydroxyl groups of the RGII-bound borate diester react with a second D-apiose residue from another RGII chain to form a borate tetraester [PMID 8798473, 10224062]. The exact pathway leading to the incorporation of D-apiose into RGII remains largely unknown, although it is known that apiose is transferred from its activated form UDP-D-apiose. About This Pathway UDP-D-apiose is formed by the decarboxylation of UDP-α-D-glucuronate. This conversion occurs in a single enzymatic reaction that involves decarboxylation followed by re-arrangement of the carbon skeleton and ring contraction. The mechanism of formation of UDP-D-apiose has been proposed in [PMID 12969423]. The enzyme responsible for this reaction is bifunctional and also catalyze the decarboxylation of UDP-α-D-glucuronate to UDP-α-D-xylose, and has thus been named UDP-apiose/UDP-xylose synthase [PMID 12969423].

Reaction steps:
1. H+ + UDP-α-D-glucuronate => UDP-D-apiose + CO2 (EC 4.1.1; RXN-7770)
   enzyme: UDP-D-apiose synthase, encoded by AXS1 (AT2G27860.1); activated by NAD+ (allosteric); inhibited by UDP-α-D-galacturonate, UDP, UDP-α-D-xylose, NADH (allosteric)

Genes (2): AXS1, AXS2
